# Promethazine
KEGG compound C07404
Also called: 10-(2-Dimethylaminopropyl)phenothiazine

Properties:
- Formula: C17H20N2S
- Exact mass: 284.1347
- Mol weight: 284.42

Comment:
- Same as: D00494

Cross-references:
- CAS: 60-87-7
- PubChem: 9608
- ChEBI: 8461
- NIKKAJI: J4.809G
